Pathophysiological processes that drive cyst formation and growth in renal tubular epithelial cells of the collecting duct in ADPKD and the mechanism of action of vasopressin V2 receptor antagonists and SST analogues
Somatostatin in renal physiology and autosomal dominant polycystic kidney disease. A Lianne Messchendorp, et al. Nephrol Dial Transplant. 2020 Aug;35(8):1306-1316. PMC7462725, F2

Schematic representation of the pathophysiological processes that drive cyst formation and growth in renal tubular epithelial cells of the collecting duct in ADPKD and the mechanism of action of vasopressin V2 receptor antagonists and SST analogues. In ADPKD, the polycystin complex (formed by the proteins PC1 and PC2 on the apical membrane) is dysfunctional, which leads to diminished calcium influx or diminished release of calcium from intracellular stores. Low intracellular calcium levels in turn stimulate activation of adenylate cyclase (AC), which converts adenosine triphosphate into cAMP. cAMP is an important player in several pathways that could possibly lead to cyst expansion. cAMP increases cell proliferation via protein kinase A and activation of the Ras/Raf/ERK pathway. Furthermore, cAMP activates apical-positioned chloride channels (CFTR channels), leading to fluid secretion into the cyst lumen. cAMP production can be inhibited by blocking the vasopressin V2 receptor (V2R), which is coupled to G stimulatory (Gs) proteins that can activate AC. Activation of the SST receptor (SSTR) can inhibit cAMP production in a direct and indirect way. AC can be directly inhibited by the receptor-coupled G inhibitory (Gi) proteins. Activation of these Gi proteins can also activate calcium channels and stimulate intracellular release of calcium via phospholipase C, which can restore intracellular calcium stores. This leads indirectly to inhibition of cAMP production. Orange and grey lines indicate that the pathway is activated or inactivated, respectively.

Candidate Homo sapiens genes, from OCR of the figure and alias matching: CFTR, TSC1, TSC2, MTOR
